Pathway figure: WormPaths annotation of C
Paper: WormPaths: Caenorhabditis elegans metabolic pathway annotation and visualization. Melissa D. Walker, et al. bioRxiv. 2020 Dec 23:2020.12.22.424026. PMC7781331, F1
Possible Homo sapiens genes, matched automatically to the figure's text: SMN1, BCR, ARID4B

Caption: A. Cartoon outlining resources used to generate WormPaths.B. Pipeline of gene to pathway/category annotations and map construction.C. Example of pathway-centered WormPaths annotations.D. Example of gene-centered WormPaths annotations.SVG, scalable vector graphics; SCFA, short chain fatty acids; BCAA, branched-chain amino acids
